Pathway figure: L-AA pathway engineered in K
Paper: Metabolic engineering of Kluyveromyces lactis for L-ascorbic acid (vitamin C) biosynthesis. Júlio César Câmara Rosa, et al. Microb Cell Fact. 2013;12:59-59. PMC3699391, Figure 5
Automatic matches of the figure's words to Homo sapiens gene names (unchecked): NDUFAB1

Caption: L-AA pathway engineered in K. lactis cells using D-galactose or lactose as substrate. Lactose is first hydrolyzed by the β-galactosidase enzyme into D-Glucose and D-galactose which are promptly metabolized. A- hexokinase, B - glucose-6-phosphate isomerase, C – mannose-6-phosphate isomerase, D – phosphomannomutase, E – mannose-1-phosphate guanyltransferase, F – Galactokinase, G – galactose-1-phosphate urydyltransferase, H – phosphoglucomutase, I – UDP-galactose-1-epimerase, GME- GDP-mannose 3,5 epimerase, VTC2 – GDP-L-galactose phosphorylase, VTC4- L-Galactose 1-phosphate phosphatase, M – D-arabinose dehydrogenase, N – D-arabinono 1,4 lactone oxydase.
